A biosynthetic gene cluster
Organism: Micromonospora echinospora subsp. challisensis (NCBI taxon 704114)
Biosynthetic class: PKS
Locus: FJ915123.1
Annotation: completeness unknown, quality questionable.

Genes, in cluster order
ADB23375.1 (294 aa, + strand): putative aldolase
ADB23376.1 (553 aa, + strand): glycerol-3-phosphate dehydrogenase. predicted role: biosynthetic, additional; domains DAO
ADB23377.1 (507 aa, + strand): kinase. predicted role: biosynthetic, additional
ADB23378.1 (691 aa, - strand): laccase
ADB23379.1 (628 aa, - strand): acyl transferase. predicted role: biosynthetic, additional; domain order PKS_AT
ADB23380.1 (156 aa, + strand): unknown protein
ADB23381.1 (207 aa, + strand): unknown protein
ADB23382.1 (493 aa, - strand): transmembrane efflux protein. predicted role: transport
ADB23383.1 (155 aa, - strand): unknown protein
ADB23384.1 (620 aa, + strand): amidotransferase. predicted role: biosynthetic, additional; domains GATase_7, Asn_synthase
ADB23385.1 (334 aa, + strand): O-methyltransferase. predicted role: biosynthetic, additional
ADB23386.1 (306 aa, + strand): unknown protein
ADB23387.1 (245 aa, + strand): dehydrogenase. predicted role: biosynthetic, additional; domain order PKS_KR
ADB23388.1 (291 aa, + strand): 3-hydroxyisobutyrate dehydrogenase. predicted role: biosynthetic, additional; domains 2-Hacid_dh_C
ADB23389.1 (107 aa, + strand): cyclase. predicted role: biosynthetic, additional
ADB23390.1 (143 aa, + strand): cyclase. predicted role: biosynthetic, additional; domains MannoseP_isomer
ADB23391.1 (423 aa, + strand): ketosynthase. predicted role: biosynthetic; domain order PKS_KS(Iterative-KS)
ADB23392.1 (405 aa, + strand): ketosynthase. predicted role: biosynthetic; domain order PKS_KS(Iterative-KS)
ADB23393.1 (82 aa, + strand): acyl carrier protein. predicted role: biosynthetic, additional; domain order ACP
ADB23394.1 (152 aa, + strand): cyclase. predicted role: biosynthetic, additional; domain order Polyketide_cyc2
ADB23395.1 (249 aa, + strand): dehydrogenase. predicted role: biosynthetic, additional; domain order PKS_KR
ADB23396.1 (110 aa, + strand): unknown protein
ADB23397.1 (104 aa, + strand): unknown protein
ADB23398.1 (358 aa, + strand): 3-oxoacyl-(acyl carrier protein) synthase III. predicted role: biosynthetic; domains ksIII
ADB23399.1 (508 aa, + strand): peptide transporter. predicted role: transport
ADB23400.1 (70 aa, + strand): unknown protein
ADB23401.1 (542 aa, + strand): FAD-dependent monooxygenase. predicted role: biosynthetic, additional; domains DAO
ADB23402.1 (431 aa, + strand): polyketide synthase type I. predicted role: biosynthetic, additional; domain order PKS_KS(Hybrid-KS)
ADB23403.1 (2628 aa, + strand): polyketide synthase type I. predicted role: biosynthetic; domain order PKS_AT - ACP - PKS_KS(Modular-KS) - PKS_AT - PKS_DH - PKS_ER - PKS_KR - PKS_PP
ADB23404.1 (293 aa, - strand): transcriptional regulator. predicted role: regulatory

References: PMID 19680283

This cluster makes TLN-05220 (MIBiG BGC0001062).

Compounds
TLN-05220: C38H31N3O13, 737.1857 Da; SMILES CCC(C)C1=CC2=C(C(=O)N1CC(=O)N1CC(NC(=O)C1C)C(O)=O)C(=O)C1=C3C(O)=C4C(=O)C5=C(C(O)=CC=C5O)C(=O)C4=C(OC)C3=CC=C1C2=O; bioactivity: antibacterial, cytotoxic; database ids npatlas:NPA012697